fw
Organism: Drosophila melanogaster

Ligands in cell-cell communication lists:
fw: listed by FlyPhoneDB2; other; high rank; annotation